# MYB23 regulon

Organism: Arabidopsis thaliana
Source: ATRM (Arabidopsis Transcriptional Regulatory Map)

Activated targets (4):
- GL2 (AT1G79840), HD-ZIP IV family of homeobox-leucine zipper protein with lipid-binding START domain-containing protein: PMID 12787253, 19395683
- CPC (AT2G46410), Homeodomain-like superfamily protein: PMID 19395683
- MYB23 (AT5G40330), myb domain protein 23: PMID 19395683
- TRY (AT5G53200), Homeodomain-like superfamily protein: PMID 19395683

Regulator gene: AT5G40330, myb domain protein 23
